LYN: pathway-derived functional interactions
Reactome functional interaction network. Organism: Homo sapiens.

LYN acts on [activation, catalysis, same complex, same reaction, shared input] VAV1, VAV2.
LYN acts on [activation, catalysis, same complex, shared input] GRB2, ITK, PLCG1, SHC1, SOS1.
LYN acts on [activation, catalysis, same complex] LAT.
LYN acts on [activation, catalysis] LAT2.
LYN acts on [activation, inhibition, same complex, shared input] GNAI2.
LYN acts on [activation, same complex, same reaction, shared input] CD19, EPHA3, EPHA4, PIK3CA, PIK3R1.
LYN acts on [activation, same complex, shared input] CBL, DOK1, NGEF.
LYN acts on [activation, same reaction] EFNA1, EPHA1, EPHA2.
LYN acts on [activation] ABL1, AFDN, BCAR1, CBLB, DAPP1, DOCK2, EGF, EGFR, ELMO1, FER, HCLS1, MAPK11, MAPK14, NFKB1, PLA2G4A, PTK2, PXN, SNCA, SPHK1, TRPV6.
LYN acts on [catalysis, same complex, shared input] BLNK, CD80, CD86, CTLA4, FCER1G, FYN, GAB2, GRAP2, PLCG2, TEC, VAV3.
LYN acts on [catalysis, same complex] V1-11, V1-13, V1-16, V1-20, V1-3, V1-5, V1-7, V1-9, V2-11, V2-15, V2-17, V2-19, V2-8, V3-2, V3-3, V3-4, V4-1, V4-2, V4-6, V5-1, V5-4, V5-6.
LYN acts on [catalysis, shared input] RPS27A, UBA52, UBB, UBC, UBE2D1, UBE2D2, UBE2D3.
LYN acts on [catalysis] CD247, CD28, CD3G, CLEC4E, CLEC6A, FCGR1A, FCGR2A, FCGR3A, HRAS, IGHG1, IGHG2, IGHG3, IGHG4, KRAS, LCK, LCP2, MAPK1, MAPK3, NCK1, NRAS, PECAM1, PRKCQ, RAC1, RAF1, RHOA, SH3KBP1.
LYN acts on and is acted on by [activation, same complex] EFNB1, EPHB1, EPHB2.
LYN acts on and is acted on by [activation] KLRG1, PRKCD.
LYN acts on and is acted on by [catalysis, same complex, same reaction, shared input] JAK2.
LYN acts on and is acted on by [catalysis, same complex, shared input] CSF3, CSF3R, HCK, JAK1, SYK, TYK2.
LYN acts on and is inhibited (-) by [activation, catalysis, inhibition] CD22.
LYN acts on and is inhibited (-) by [activation, inhibition, same complex, shared input] INPP5D.
LYN acts on and is inhibited (-) by [activation, inhibition] GNAI1, GNAI3, GNAO1, GNAZ, RGS1.
LYN acts on and is inhibited (-) by [catalysis, inhibition, same complex, shared input] CD79A, CD79B.
LYN acts on and is inhibited (-) by [catalysis, inhibition, same complex] IGHV, IGHV1-2, IGHV1-46, IGHV1-69, IGHV2-5, IGHV2-70, IGHV3-11, IGHV3-13, IGHV3-23, IGHV3-30, IGHV3-33, IGHV3-48, IGHV3-53, IGHV3-7, IGHV3-9, IGHV4-34, IGHV4-39, IGHV4-59, IGHV7-81, IGKC, IGKV1-12, IGKV1-16, IGKV1-17, IGKV1-33, IGKV1-39, IGKV1-5, IGKV1D-12, IGKV1D-16, IGKV2-29, IGKV2-30, IGKV2D-28, IGKV2D-30, IGKV2D-40, IGKV3-11, IGKV3-15, IGKV3-20, IGKV3D-20, IGKV4-1, IGKV5-2, IGLC1, IGLC2, IGLC3, IGLC6, IGLC7, IGLV, IGLV1-40, IGLV1-44, IGLV1-47, IGLV1-51, IGLV2-11, IGLV2-14, IGLV2-23, IGLV2-8, IGLV3-1, IGLV3-19, IGLV3-21, IGLV3-25, IGLV3-27, IGLV6-57, IGLV7-43.
LYN acts on and is inhibited (-) by [catalysis, inhibition] IGHD, IGHM.
LYN inhibits (-) [inhibition] FOS, JUN.
LYN is acted on by [activation, catalysis, inhibition, same complex, shared input] BTK, STAT1, STAT3, STAT5A, STAT5B.
LYN is acted on by [activation, catalysis] PTPRC.
LYN is acted on by [activation, inhibition] MAPK8.
LYN is acted on by [activation, same complex, same reaction, shared input] PDGFB, PDGFRB.
LYN is acted on by [activation, same complex, shared input] KIT, KITLG, RASA1.
LYN is acted on by [activation] CRIPTO, GPC1, LPAR1, LPAR2, LPAR3, PTK2B, PTPN13, S1PR1.
LYN is acted on by [expression control] POU2F1, SPI1.
LYN is functionally linked, without direction, to [activation, inhibition, same complex, shared input] PTPN11.
LYN is functionally linked, without direction, to [activation, inhibition] CSK.
LYN is functionally linked, without direction, to [same complex, same reaction, shared input] EPO, EPOR, SOCS1, SOCS3.
LYN is functionally linked, without direction, to [same complex, shared input] ARRB1, ARRB2, CD72, CRKL, CSF1, CSF1R, CSF2, CSF2RA, CSF2RB, CUL5, CXCL8, CXCR1, EFNA5, ELOB, ELOC, EPHA5, EPHA6, EPHA7, FCER1A, GAB1, GAB3, GH1, GH2, GHR, GP6, GRIN1, GRIN2B, IGHE, IL34, IL5, IL5RA, INPPL1, MS4A2, PIK3CB, PIK3CD, PIK3CG, PIK3R5, RAPGEF1, RNF7, SH2B2, SRC, THOC5, TIAM1, WIPF1, YES1.
LYN is functionally linked, without direction, to [same complex] IRS2, ZAP70.
LYN is functionally linked, without direction, to [same reaction] CXCL12, CXCR4, GNB1, GNG2.
LYN is inhibited by (-) [inhibition, shared input] PTPN6.
LYN is inhibited by (-) [inhibition] IBTK, MPIG6B, PAG1, SH3BP5, SLA.